3,3',4',5-tetrachlorosalicylanilide
Mus musculus, Comparative Toxicogenomics Database, MeSH C003390

Effects on cell and tissue processes:
- 3,3',4',5-tetrachlorosalicylanilide results in increased response to UV-A, in Skin (PMID 10808132, 2018979)
- 3,3',4',5-tetrachlorosalicylanilide results in increased response to UV-A, in Epidermis, Cells (PMID 1831020)
- 3,3',4',5-tetrachlorosalicylanilide results in increased response to UV-A, in Spleen, Cells (PMID 1831020)
- 3,3',4',5-tetrachlorosalicylanilide results in increased response to UV-A (PMID 2146030)
- [3,3',4',5-tetrachlorosalicylanilide results in increased response to UV-A] which results in increased expression of IFNG mRNA, in Skin (PMID 10808132)
- [3,3',4',5-tetrachlorosalicylanilide results in increased response to UV-A] which results in increased expression of IL10 mRNA, in Skin (PMID 10808132)
- [3,3',4',5-tetrachlorosalicylanilide results in increased response to UV-A] which results in increased expression of IL2 mRNA, in Skin (PMID 10808132)
- [3,3',4',5-tetrachlorosalicylanilide results in increased response to UV-A] which results in increased expression of IL4 mRNA, in Skin (PMID 10808132)
- Cyclophosphamide promotes the reaction [3,3',4',5-tetrachlorosalicylanilide results in increased response to UV-A], in Skin (PMID 2018979)
